Pathway figure: CMTM7 inhibits TLR4 signaling pathway via promoting Rab5 activation and alleviates acute liver injury
Paper: CMTM7 inhibits TLR4 signaling pathway via promoting Rab5 activation and alleviates acute liver injury. Yingzhe Sun, et al. Cell Mol Life Sci. 2025 Dec;82(1). PMC12149389, F9
Candidate Homo sapiens genes, from OCR of the figure and alias matching: CMTM7, HMGB1, TLR4, MYD88

Caption: Mechanism of CMTM7 in suppressing TLR4 signaling pathway
